LINC01857 (Homo sapiens): relations recorded in Comparative Toxicogenomics Database

LINC01857 is affected by S-(1,2-dichlorovinyl)-L-cysteine [PMID 35811015]; lipopolysaccharide [PMID 35811015].